Organism: Homo sapiens

Regulation collected from pathway and interaction resources:
1. HIF1A (Hypoxia-inducible factor 1-alpha) regulates transcription of [this gene product] [HTRIdb, JASPAR, PAZAR, DoRothEA confidence C; PMID 19828020]
2. Binding partners, no direction known: EEF1G [HPRD, SPIKE; PMID 16169070, 17145710]; KAT5 [HPRD, SPIKE; PMID 16169070, 17145710]

Intercellular roles and location: ecm regulator, intracellular

Target: OGFOD2
Identifier: Q6N063
Protein name: 2-oxoglutarate and iron-dependent oxygenase domain-containing protein 2